thiocyanate degradation I (MetaCyc pathway; reactions matched in BKMS-react)

- thiocyanate desulfurase (EC 1.8.2.7): thiocyanate + H2O + oxidized c-type cytochrome = cyanate + sulfur(0) + reduced c-type cytochrome + H+
   note: natural substrates, generic, protein
   ids: MetaCyc RXN-21312
Gene names in square brackets are Swiss-Prot proteins with that EC number.